A KEGG ortholog group

Pathways
  Methane metabolism (map00680)
  Metabolic pathways (map01100)
  Microbial metabolism in diverse environments (map01120)

This ortholog is mxaK protein.
KEGG ortholog K16258
Symbol: mxaK

References
  Amaratunga K et al. The methanol oxidation genes mxaFJGIR (S) ACKLD in Methylobacterium extorquens. FEMS Microbiol Lett 146:31-8 (1997) PMID:8997703
  Luesken FA et al. Effect of oxygen on the anaerobic methanotroph 'Candidatus Methylomirabilis oxyfera': kinetic and transcriptional analysis. Environ Microbiol 14:1024-34 (2012) doi:10.1111/j.1462-2920.2011.02682.x
  Kalyuzhnaya MG et al. Characterization of a novel methanol dehydrogenase in representatives of Burkholderiales: implications for environmental detection of methylotrophy and evidence for convergent evolution. J Bacteriol 190:3817-23 (2008) doi:10.1128/JB.00180-08
